Organism: Pichia angusta (Yeast) (Hansenula polymorpha)

Sub-pathway: 5-amino-1-(5-phospho-D-ribosyl)imidazole from N(2)-formyl-N(1)-(5-phospho-D-ribosyl)glycinamide
Step 2 of 2: Bifunctional purine biosynthetic protein PUR2,5, gene PUR25, UniProt G8EWC8, EC 6.3.4.13, 6.3.3.1
  2-formamido-N(1)-(5-O-phospho-beta-D-ribosyl)acetamidine + ATP = 5-amino-1-(5-phospho-beta-D-ribosyl)imidazole + ADP + phosphate + H(+) [RHEA:23032]
  5-phospho-beta-D-ribosylamine + glycine + ATP = N(1)-(5-phospho-beta-D-ribosyl)glycinamide + ADP + phosphate + H(+) [RHEA:17453]
  Cofactors: Mg(2+), Mn(2+)
  Location: Cytoplasm, cytosol
  Evidence for the pathway: curator inference

Sub-pathway: 5-amino-1-(5-phospho-D-ribosyl)imidazole-4-carboxamide from 5-amino-1-(5-phospho-D-ribosyl)imidazole-4-carboxylate
Step 1 of 2: Phosphoribosylaminoimidazole-succinocarboxamide synthase, gene ADE1, UniProt Q96VP6, EC 6.3.2.6
  5-amino-1-(5-phospho-D-ribosyl)imidazole-4-carboxylate + L-aspartate + ATP = (2S)-2-[5-amino-1-(5-phospho-beta-D-ribosyl)imidazole-4-carboxamido]succinate + ADP + phosphate + 2 H(+) [RHEA:22628]

Sub-pathway: N(1)-(5-phospho-D-ribosyl)glycinamide from 5-phospho-alpha-D-ribose 1-diphosphate
Step 2 of 2: Bifunctional purine biosynthetic protein PUR2,5, gene PUR25, UniProt G8EWC8, EC 6.3.4.13, 6.3.3.1
  2-formamido-N(1)-(5-O-phospho-beta-D-ribosyl)acetamidine + ATP = 5-amino-1-(5-phospho-beta-D-ribosyl)imidazole + ADP + phosphate + H(+) [RHEA:23032]
  5-phospho-beta-D-ribosylamine + glycine + ATP = N(1)-(5-phospho-beta-D-ribosyl)glycinamide + ADP + phosphate + H(+) [RHEA:17453]
  Cofactors: Mg(2+), Mn(2+)
  Location: Cytoplasm, cytosol
  Evidence for the pathway: curator inference

Pathway: IMP biosynthesis via de novo pathway (purine metabolism) in Pichia angusta (Yeast) (Hansenula polymorpha).
